Text mining of the figure suggests these Homo sapiens genes: CS, CD44, RHOA, MST1, LATS1, LATS2

Caption: A schematic model for the positive feedback loop between fibroblast activation and ECM deposition mediated by CD44-RhoA-YAP signaling pathway. Activated fibroblasts through CD44-RhoA-YAP signaling pathway drive ECM production and accumulation further stimulating fibroblast activation. Upstream blockade by anti-CD44 antibody or downstream blockade by DHI or VP delays CS-induced lung fibrosis.
Paper: Targeting Mechanics-Induced Fibroblast Activation through CD44-RhoA-YAP Pathway Ameliorates Crystalline Silica-Induced Silicosis. Siyi Li, et al. Theranostics. 2019;9(17):4993-5008. PMC6691376, Figure 8
Pathway figure: Schematic model for the positive feedback loop between fibroblast activation and ECM deposition mediated by CD44-RhoA-YAP signaling pathway
